SMTN (Homo sapiens): relations recorded in PhosphoSitePlus

SMTN has its phosphorylation controlled by CDKL5 [PMID 23312004, 23749302, 27251275, 34605059].